CDC73+CTR9+LEO1+PAF1+SKIC8
Organism: Homo sapiens
Identifier: complex of Q6P1J9_Q6PD62_Q8N7H5_Q8WVC0_Q9GZS3

Regulation collected from pathway and interaction resources:
Binding partners, no direction known: POLR2A [SPIKE; PMID 15632063]; POLR2A+POLR2B+POLR2C+POLR2D+POLR2E+POLR2F+POLR2G+POLR2H+POLR2I+POLR2J+POLR2K+POLR2L [SPIKE; PMID 19906718]

Intercellular roles and location: intracellular